Kinetic measurements of one enzymatic reaction
Escherichia coli: 2,3,4,5-tetrahydropyridine-2,6-dicarboxylate N-succinyltransferase (EC 2.3.1.117), dapD (P0A9D8). Source: Purification and characterization of succinyl-CoA: tetrahydrodipicolinate N-succinyltransferase from Escherichia coli (PMID 6365916).
  - forward direction; concentration(Succinyl-CoA) 0.00024 M, kcat 43.33 s^-1, Km(2,3,4,5-Tetrahydrodipicolinate) 2.2e-05 M
  - forward direction; concentration(2,3,4,5-Tetrahydrodipicolinate) 0.00012 M, Km(Succinyl-CoA) 1.5e-05 M, kcat 43.33 s^-1

Reaction: H2O + Succinyl-CoA + 2,3,4,5-Tetrahydrodipicolinate <-> Coenzyme A + N-Succinyl-2-L-amino-6-oxoheptanedioate (SABIO-RK)